thioethanolamine S-acetyltransferase
Rhea reaction RHEA:23280

Enzyme classification: EC 2.3.1.11, thioethanolamine S-acetyltransferase
Equation: cysteamine + acetyl-CoA = S-acetylcysteamine + CoA
Left side:
- cysteamine [cysteaminium]: CHEBI:58029; formula C2H8NS, charge 1; SMILES [NH3+]CCS
- acetyl-CoA [acetyl-CoA(4−)]: CHEBI:57288; formula C23H34N7O17P3S, charge -4; SMILES CC(=O)SCCNC(=O)CCNC(=O)[C@H](O)C(C)(C)COP(=O)([O-])OP(=O)([O-])OC[C@H]1O[C@@H](n2cnc3c(N)ncnc32)[C@H](O)[C@@H]1OP(=O)([O-])[O-]
Right side:
- S-acetylcysteamine [S-acetylcysteaminium]: CHEBI:58295; formula C4H10NOS, charge 1; SMILES CC(=O)SCC[NH3+]
- CoA [coenzyme A(4−)]: CHEBI:57287; formula C21H32N7O16P3S, charge -4; SMILES CC(C)(COP(=O)([O-])OP(=O)([O-])OC[C@H]1O[C@@H](n2cnc3c(N)ncnc32)[C@H](O)[C@@H]1OP(=O)([O-])[O-])[C@@H](O)C(=O)NCCC(=O)NCCS
Reaction SMILES (left to right): [NH3+]CCS.CC(=O)SCCNC(=O)CCNC(=O)[C@H](O)C(C)(C)COP(=O)([O-])OP(=O)([O-])OC[C@H]1O[C@@H](N2C=NC3=C2N=CN=C3N)[C@H](O)[C@@H]1OP(=O)([O-])[O-]>>CC(=O)SCC[NH3+].CC(C)(COP(=O)([O-])OP(=O)([O-])OC[C@H]1O[C@@H](N2C=NC3=C2N=CN=C3N)[C@H](O)[C@@H]1OP(=O)([O-])[O-])[C@@H](O)C(=O)NCCC(=O)NCCS
Status: approved, chemically balanced.
Gene Ontology function: GO:0050336 thioethanolamine S-acetyltransferase activity
Cross-references: MetaCyc THIOETHANOLAMINE-S-ACETYLTRANSFERASE-RXN; KEGG R03668

Literature: PMID:13221570
